Dysregulation, ACE2 expression and activity leads to Occurrence, (Micro)vascular dysfunction
Key event relationship 2831, AOP-Wiki
Upstream event: Dysregulation, ACE2 expression and activity
Downstream event: Occurrence, (Micro)vascular dysfunction

Part of:
- Viral spike protein interaction with ACE2 leads to microvascular dysfunction, via ACE2 dysregulation (AOP 385)

Description:
ACE2, is a carboxypeptidase with broad substrate specificity that deactivates or generates active biological peptides such as Angiotensin II (Ang II), Angiotensin 1-7 (Ang1-7), des-Arg9-bradykinin (DABK) but also others (10.1042/BJ20040634; 10.1074/jbc.M200581200; 10.1002/path.2162). These bioactive peptides and their receptors constitute the Renin Angiotensin (RAS) andKinin Kallikrein Sytem (KKS) which represent balancing regulatory networks of the vascular tone, inflammation, cell activation/proliferation, tissue remodelling and pain (10.1152/ajpheart.00723.2018; 10.3389/fnins.2020.586314).
This KER aims to summarise the evidence that addresses the relationship between ACE2 dysregulation and microvascular dysfunction as the vasculature represents one of the main targets of the RAS system (10.1152/ajpheart.00723.2018).
This KER was developed as part of the CIAO project (www.ciao-covid.net) and is therefore it focused mainly on one stressor of ACE2 dysregulation (SARS-COV2 and its spike protein which is the viral protein that binds to ACE2). Additional relevant evidence on the same or other stressors are welcomed.

Evidence collection:
Initially this KER was developed within the CIAO project and therefore evidence selection strategy focused on SARS-CoV2 as a stressor, i.e. mediator of ACE2 dysreguation.
Initial identification of relevant literature was more inclusive and did not speify SARS-CoV:
PubMed search ((((vascular[Title/Abstract]) OR (vasculitis[Title/Abstract])) OR (microvascular[Title/Abstract])) AND (ACE2)) NOT (review[Publication Type]) on 20 July 2021. Wikly alerts were set up for new references.
Initially 362 references identified and screened for studies that measure both ACE2 and any aspect of microvascular dysfunction. Initially 32 references were considered for this KER. Even if one of the endpoints (e.g. ACE2 dysregulation) was not directly measured, if the stressor SARS-CoV2 or SARS-CoV2 spike protein was used, the evidence was considered with an appropriate note.
Additional studies identified as: (i) follow up on screened references, (ii) from wikley alerts based on the initial search syntax (currently screened the alerts between 19/6/22 to 19/2/23), (iii): identified as relevant from different information channels (e.g. Linkedin), were also included even if they did not appear in the literature PubMed searches.

Biological plausibility:
Microvascular dysfunction manifesting as vasculitis of the small blood vessels in different organs has been identified in COVID19 patients in a number of studies (e.g. 10.1016/j.ebiom.2020.10318 10.1056/NEJMoa2015432; 10.1016/j.anndiagpath.2020.151645).
Angiotensin Converting Enzyme 2 (ACE2) is recognised as the main receptor for the COVID19 causing SARS-CoV2 virus. In particular the viral spike (S) protein binds to ACE2 mediating viral entry (10.1016/j.cell.2020.02.052; 10.1128/JVI.00127-20) although other receptors or less specific (recognizing glycans on the virion surface of many viruses rather than specific viral protein) to mediators of viral entry have also been suggested (10.1002/rmv.2207; 10.3390/v14112535).
ACE2 is also known to be a cell receptor for SARS-CoV (10.1038/nature02145) although its spike protein shows ~10- to 20-fold lower binding affinity for ACE2 (10.1126/science.abb2507). Evidence from SARS patients is nowhere near that for COVID19, but some evidence of multiorgan injury, including to systemic vacuities has been reported (10.1002/path.1440).
ACE2, is a carboxypeptidase with broad substrate specificity that deactivates or generates active biological peptides such as Angiotensin II (Ang II), Angiotensin 1-7 (Ang1-7), des-Arg9-bradykinin (DABK) but also others (10.1042/BJ20040634; 10.1074/jbc.M200581200; 10.1002/path.2162). These bioactive peptides are involved in regulating vascular tone, inflammation, cell activation/proliferation and tissue remodelling via their receptors Angiotensin II receptor 1 (AT1R), Angiotensin II receptor 2 (AT2R), Mas-Related G Protein-Coupled Receptor (Mas) (10.1152/ajpheart.00723.2018; 10.3389/fnins.2020.586314).
Therefore it is plausible to explore the evidence examining spike protein-mediated dysregulation of ACE2 on aspects of (micro)vascular dysfunction.

Empirical evidence:
The protein profile of blood plasma represents a good indicator of (micro)vascular dysfunction at tissue level.
Increase of soluble ACE2 protein (sACE2) in plasma of SARS-CoV-2 positive patients was correlated with increase of the level of von Willebrand factor (vWF) and coagulation factor VIII comparing COVID19 to healthy controls by ELISA assay (10.1002/jmv.27144). Another study using proteomic/OLING approach and comparing viremic and aviremic COVD19 patients (10.1172/JCI148635) found increase of a larger panel of angiogenesis and endothelial damage related markers, including the vWF, and also coagulation/fibrinolysis related factors: tissue factor III and SERPINE1/Plasminogen activator inhibitor-1 (PAI-1), as well as complement related pathway proteins (PTX3, C1QA). In this study PROC was decreased in the viremic versus aviremic SARS-CoV-2 patients. Importantly, the proteomic study (10.1172/JCI148635) find that the dysregulation of specific endovascular damage markers (ANGPT2, ESM1), coagulation pathway markers (F3/tissue factor, vWF and PROC) and also the complement related pathway proteins (PTX3, C1QA) was specifically associated with SARS-CoV-2 viremia and not with generalised inflammation comparing SARS-CoV2 negative participants with respiratory dysfunction and an inflammatory profile (CRP >10 mg/dL). However, it is not clear whether ACE2 level is also significantly increased specifically in the SARS-CoV2 viremic patients compared to non COVID-19 controls (the supplementary data is not detailed -see sup fig 7). ACE2 mRNA is known to be upregulated by other infections, inflammation, hypoxia and synthetic dsRNA, poly(I:C) (Ziegler, 2020, Smith, 2020; Salka 2021, Zhuang 2020).
Unlike the proteomic study, the (10.1002/jmv.27144) did not find evidence for dysregulation of SERPINE1/PAI-1 in COVID-19 vs healthy controls. In fact, SERPINE1/PAI-1 protein levels were unaffected as were the level of ACE in plasma in COVID-19 patients compared to healthy controls.
Macroscopic indicators of dysfunction of the vasculature have also been reported in hACE2 transgenic mice infected with SARS-CoV (PMID 17974127) and SARS-CoV2 (10.1101/2020.08.19.251249 – bioRxiv; 10.1172/jci.insight.142032). (PMID 17974127) examined different organs and found: in LUNG: oedema, focal haemorrhage, degenerated blood vessels surrounded by monocytic and lymphocytic infiltrates; KIDNY: glomerular capillaries dilated markedly and engorged with lymphocytic infiltrate present in the renal interstitial; BRAIN - vasculitis, and haemorrhage. With SARS-CoV2 multiple intra-alveolar and intra-arteriolar microthrombi adherent to the endovasculature were observed that stained positive for the platelet marker CD61 (glycoprotein IIIa), as well as intra-bronchiolar blood clots and interstitial hemorrhagic patches (10.1101/2020.08.19.251249). Another study with SARS-CoV2 (10.1172/jci.insight.142032) report that vasculitis was the most prominent finding in the lungs of infected transgenic mice.
Wild type mice are resistant to SARS-CoV-2 infection as mouse ACE2 is not binding efficiently to the viral S protein, supporting the role of S-binding to ACE2 (direct or by the virtue of amplification of the stressor) in mediating the observed vascular damage and dysfunction. The findings are also consistent with autopsy findings in COVID-19 patients that showed widespread microthrombi and microangiopathy (/10.1016/S2352-3026(20)30216-7, 10.1007/s00428-020-02886-6, 10.1038/s41379-021-00793-y 10.1161/CIRCRESAHA.120.317447 and references therein).
There is also supporting evidence in lung tissue from autopsies of SARS-CoV2 infected humans compared to controls that died from unrelated causes including car accidents, that indicate increase of ACE2 protein in the lings (by immunostaining) correlated with increase of clotting factor VIII (FVIII) by immunostaining (10.3390/diagnostics10080575; 10.1002/path.5549). Another study identifies gross changes to the vascular component in both the interstitial capillaries and the mid-size vessels, with capillary fibrin micro-thrombi, as well as organized thrombi even in medium-sized arteries, in most cases not related to sources of embolism.
Similarly, increased ACE2 expression associated with multiple fibrin trombi in medium size pulmonary vessels without signs of inflammation is reported in COVID-19 autopsies compared to control [10.1002/path.5549]. Based on CD34 staining authors observe preserved but desquamation of the endothelial cells from the vascular walls, indicating endothelial damage and perturbed intercellular communication 10.1002/path.5549]. These case studies are based on very small number of patients and are not quantitative, but appear to converge on the finding that ACE2 immunohystochemical staining is increased in the lungs of patients with terminal COVID-19, particularly in the regions of small vasculature and alveolar damage. In lung autopsies from COVID-19 patients [10.1093/cvr/cvac097] S-protein collocalised (immunostaining) with the pirocyte marker Neural-glial antigen 2(NG2)/ Chondroitin sulfate proteoglycan 4 (CSP4). Collocalisaton staining was more pronounced in patients with thrombotic complications. Endothelial marker CD144/Cadhirin was also decreased in COVID-19 autopsies compared to age matched controls, and pronounced in patients with thrombotic complications. At the same time WWF factor was increased. Authors note that NG2+ Spike+ cells (actiated pirocytes phenotype) were not lining the endothelium, in particular, cells with high spike staining was associated with ICAM-1 staining suggesting pericyte activation and detachment in terminal cases of COVID-19. Together with the decrease of CD144 these finding strongly suggest dysregulation of the pirocyte-endothelial communication. ACE2 was not evaluated in vovo, but the same study included analisis in human iPCS derived 3D vascular organoids (see section on in vitro data).
10.1016/j.anndiagpath.2020.151645 examined biopsies form different tissues of patients with severe COVID19 (24 out of 26 with fatal outcome). Different degrees of (micro)vascular damage was observed in the different tissues, also without signs of observable inflammation. Small (micro) and bigger thrombi were observed in all tissues in the different size vasculature examined. Endothelial and sub-endothelial microvascular deposition of C3d, C4d and/or C5b-9 was detected by Immunohystochemical staining in the lung, liver, heart and brain autopsies. However, viral RNA was not detected (by in situ hybridisation) in endothelial cells but in cells with the morphology of macrophages. Furthermore, endothelial cells of the microvasculature showed no, or low (~10% of cells), immuno staining for ACE2 in most tissues, except the subcutaneous fat and in the brain where it collocalised with spike protein. Authors suggest spike-containing abortive pseudovirions can be released from infected cells and they can dock on ACE2 positive endothelial cells most prevalent in the skin/subcutaneous fat and brain, leading to activation of the complement pathway/coagulation cascade resulting in thrombogenic vascular dysfunction. In an earlier study focused on skin biopsies of COVID19 patients, [10.1016/j.humpath.2020.10.002] found evidence of endothelial cell injury also largely unaccompanied by significant infiltration of inflammatory cells, where the affected microvascularure in the skin showed significant immunohistochemical staining for C5b-9, C3d, and C4d. C5b-9 colocalized with ACE2 and spike protein.
A number of in vitro studies are available that use particularly recombinant spike protein (or its S1 or S2 subdomains) to explore the mechanistic drivers of the relationship between ACE2 dysregulation elicited by the binding of the spike protein and any aspect of the observed (micro)vascular disfunction at tissue/organ level. Mainly, different endothelial cell cultures (primary and immortalised) are used, but also 2D and 3D co-cultures.
Different types of dysregulation are explored and reported depending on the focus on the researchers, methods used for detection of specific markers of dysregulation and cell systems available:
•Loss of the barrier integrity based on: Electric Cell-Substrate Impedance sensing (ECIS), trans-endothelial electrical resistance (TEER), FITC-dextran or or FITC-BSA permeability assays. [10.1016/j.nbd.2020.105131; 10.1152/ajplung.00223.2021; 10.3389/fcvm.2021.687783; 10.4081/monaldi.2022.2213].
•Cell death and apoptosis preferentially of pericytes and to a lesser extent of ECs [10.1093/cvr/cvac097] – 72hpt
•Surface expression of adhesion proteins (↑ICAM-1, ↑VCAM-1) based on FACS-SCAN assay [10.1016/j.nbd.2020.105131 – significant outcome detected as early as 4hpt; (↓JAM-A, ↓Connexin-43, ↓PECAM based on Western blotting, time not specified) - 10.3389/fcvm.2021.687783]. No effect on mRNA for VCAM and E-selection have also been reported monitored 24hpt [10.4081/monaldi.2022.2213].
• Up-regulation of pro-inflammatory cytokines (IL6, IL1, CCL5, CXCL10) (qRT-PCR) [10.1016/j.nbd.2020.105131 significant outcome detected as early as 4hpt]. IL8, CXCL10, TGFbeta, MCP-1/CCL2 (qRTPCR) [10.4081/monaldi.2022.2213 measured only at 24hpt, CCL5 and IL6 not significantly changed in this study].
• Up-regulation of matrix metalloproteinases (e.g.MMP2, MMP3, MMP9, MMP1) and their regulators (e.g. MMP inhibitor TIMP1 (qRT-PCR) [10.1016/j.nbd.2020.105131 significant outcome detected as early as 4hpt];
• Up-regulation of anti-inflammatory cytokines (e.g. IL4, IL11, IL10RB) and down-regulation of inflammasome (NLRP3) and apoptotic pathways (CCL17) (Nanostring nCounter Assay and qRT-PCR for selected mRNAs to confirm) [10.1161/STROKEAHA.120.032764 – study monitored outcomes at 24hpt]
• Production of coagulation and/or fibrinolytic factors such as the plasminogen activator inhibitor 1(PAI-1), the inhibitor of the pro-fibrinolytic factors plasminogen activator (tPA) and urokinase (uPA). [10.1165/rcmb.2020-0544OC – study monitored outcome 24hpt at protein level by western blotting of cell lysates with anti PAI-1 antibody). Time course study in a co-culture test system showed increase of synthesis and secretion of coagulation factors: tissue factor (TF), factor (F)-V, thrombin, and fibrinogen with decrease in tissue factor pathway inhibitor (TFPI). mRNA, but also protein synthesis and secretion was measured) [10.3390/ijms231810436 – effect seen as early as 6hpt with two variants of S-protein].
The above findings have been obtained with different cell systems:
10.1016/j.nbd.2020.105131 - 2D&3D primary culture models with human brain microvascular endothelial cells (hBMVECs/D2) and immortalised hCMEC (telomerase-immortalized human brain endothelial cell line ) 3D perfused cultures. Assays done 4hpt.
10.1093/cvr/cvac097 – vascular organoids derived from human-induced pluripotent stem cells consisting of endothelial cells and pirocytes
10.1152/ajplung.00223.2021; 10.3390/ijms231810436 - human lung microvascular endothelial cells (HLMEC), alone or in co culture with neutrophils
10.1161/STROKEAHA.120.032764 -human brain microvascular endothelial cells (HBMECs) & human umbilical vascular endothelial cells HUVECs. This study also identified some differences between the activation profiles of HBMECs and HUVECs. Characteristically different in HBMEC was the observed ↑ in C3, CCL8, IL15, IL9 that was not observed in HUVECs.
10.4081/monaldi.2022.2213 - human umbilical vascular endothelial cells HUVEC
10.1165/rcmb.2020-0544OC - Human pulmonary microvascular endothelial cell (HPMECs)
In vitro 3D vascular organoid system [10.1093/cvr/cvac097] also supported studies with replicating virus. Organoids infected with SARS-CoV2 (0.5 MOI for 48h), spike protein immunofluoresecence (imaging) co-localised 2x more with pyrocyte markers (CD140b(PFGFR)+/NG2+ cells) than with UAE1-positive ECs. Pirocyte apploptosis was also significantly higher (TUNEL assay). Presumably, UAE1 rather than CD144 was chosen as a “housekeeping” EC marker as ACE2 (spike receptor) co-localised 2x less with EC (CD144+) cells than with perycites (CD140b(PFGFR)+/NG2+ cells) in uninfected organoids. Taken together, the results strongly suggest that that SARS-COV2 is preferentially taken up by pirocytes via the ACE2. Viral entry was associated with increased cell apoptosis (TUNEL assay) which was significantly higher in pericytes (markers) compared to ECs (markers).
Given the preferencial infection and death of pericytes, the relatively low EC death (TUNEL) and the observed CD144 decrease (immunostaining) suggest that ACE2-dependent virus entry into pyrocites could lead to cell death and further to vascular dysfunction due to loss of functional pirocyte-EC communication.
In the same organoid test system [10.1093/cvr/cvac097], treatment with recombinant viral S or N proteins (72h) decreased the percentage of live pirocytes and ECs (FACS scan for live/total CD140b(PFGFR)/NG2+ and CD144+/CD31+ cells, respectively). In the case of ECs the % decrease of live cells appears comparable after treatment with S, N and combination of S+N protein. In the case of perycites, effect of S alone and in combination with N appears much more pronounced. For both cell types, treatment with proinflmatory IL1-beta togather with S, N or both antigens, did not have additional cytotoxic effect. IL1beta alone, had greater cytotoxic effect on ECs compared to pirocytes. However, neither EC nor pirocytes appeared to be activated by the S or N protein treatment as judged by the lack of significant change of CD31 or CD140b(PFGFR)/NG2+/ICAM-1+ cells, respectively. Similarly expression of WVF, IL6 or IL8 (ELISA of supernatants) was not affected by S or N treatment of ECs. In contrast, IL1-beta alone activated both cell types (as judged by increase of ICAM-1+ cells of both types) and also induced of WVF, IL6 or IL8 production by ECs.There was no difference between the teratemnt with IL1-beta alone or with the recombinant viral proteins, suggesting that viral replication rather than interaction with the viral spike (or N) protein may be driver of cell activation observed in the patients lung authopsies . At mRNA level, joined S + N treatment induced ACE2 expression (qRT-PCR) as early as 4hpt, peak at 24hpt, maintained up to 72hpt. Individual antigen treatment is not tested (or shown?).
Taken together thehe lines of evidence from testing systems of different complexity [10.1093/cvr/cvac097] suggests that in vivo the most likely primary target for viral infection or uptake of S-containing abortive pseudoviral particles in he (micro)vasculature are the pericytes. Infection/antigen uptake induce pericyte damage which dysregulates the intercellular crosstalk with ECs which in turn dysregulates overall vascular permeability (one potential aspect by interference with CD144 expression/function). In a parallel process EC may be also be activated by the inflammatory response in vivo, leading to significant increase in vascular permeability and microvasuclar dysfunction. Neutrophils are not present in this test system where apparently different results were obtained [10.3390/ijms231810436], where on the other hand pericytes are not present.

Uncertainties and inconsistencies:
Uncertainties:
It is difficult to decipher or generalise which if any particular cell type in the (micro)vasculature represent a key factor in the putative spike-protein mediated (micro)vasculature dysfunction, particularly because the expression of ACE2 varies significantly in the cell systems used, (see Table below). Closer analysis is needed regarding the reagents/antibodies used in these studies and comparative characterisation of the experimental systems, as it appears that ACE2 expression may depend on the dimensionality (2D/3D, co-cultures) but also the dynamics (medium flow or stasis) of the test system.
Notably, ACE2 expression in HBMEC & HUVEC perfusion culture is stimulated by flow (HBMEC < HUVEC) (qRT-PCR); also it is increased by flow intensity and vessel shape in the MCA 3D model of stenosis (immunostaining cells) [10.1161/STROKEAHA.120.032764].
Single­cell RNA­seq analysis of quiescent mouse endothelial cells isolated from different tissues by flow cytometry without the cell culture step, does not identify ace2 enrichment in the ECs from any of the mouse tissues while ace is one of the top-50 marker genes in ECs from arteries in the brain, testes and small intestine. scRNAseq of primary cell cultures from EC from human lung identified similar cell subpopulations and marker genes in mice and human, but interestingly, scRNAseq of commercially available primary lung ECs demonstrated a loss of their native lung phenotype in culture . (Schupp 2021 - 10.1161/CIRCULATIONAHA.120.052318). 10.1038/s41419-020-03252-9
There are also some apparently conflicting results. For example although [10.1016/j.nbd.2020.105131] shows S-mediated increase of many markers of MV dysfunction, without evidence for any change in ACE2 levels as measured by Western blot of cell culture lysates. This suggests that although the effect is spike protein mediated it may not necessarily be ACE2 mediated and that other receptors for S protein may be involved in MV.
Cell lines | Type of cells | From | ACE2 expressed | ACE2 detection assay | ref
hBMVEC | microvascular endothelial | Brian/human | + | Cell lysate (Ab) | 10.1016/j.nbd.2020.105131
hCMEC | microvascular endothelial | Brian/human/immortalised | + | Cell lysate (Ab)
| | | | |
HBMECs | microvascular endothelial | Brian/human | -/+ basal level of ACE2 in CD31+ endothelial brain cells in monocultures was very low but still visible by immunocitostaining in both cell types. Interestingly expression was perinuclear not at the cell membrane. | ACE2 expression in HBMEC & HUVEC perfusion culture is induced by flow (HBMEC < HUVEC) [qRT-PCR]; also it is increased by flow intensity and vessel shape in the 3D printed model of middle cerebral artery, particularly of stenotic parts [immunostaining cells] | 10.1161/STROKEAHA.120.032764
HUVEC | vascular endothelium | Umbilical cord/human
HUVEC-TERT | vascular endothelium | Umbilical cord/human | - | Cell lysate (Ab) | 10.1021/acscentsci.0c01537
A549 | epithelium | Lung/carcinoma | + | Cell lysate (Ab)
| | | | |
HPMEC | Microvascular Endothelial | Lung/human | -/+ almost undetectable in quiescent HPMEC lysates so they did the studies in HeLa transfected with hACE2 | Cell lysate (Ab) | 10.1165/rcmb.2020-0544OC
| | | | |
HULEC-5a | microvascular endothelial | Lung/human | -/+? | Cell lysate (Ab) (Ab in this study is not detecting ACE2 in A549, to check if ACE2 in these carcinoma cells is dACE2 and the Ab is against the ectodomain?) | 10.1038/s41419-020-03252-9
HUVEC | vascular endothelium | Umbilical cord/human | -
A549 | epithelium | Lung/carcinoma | -
HPAEpiC | epithelial cell line - AT2 cell-derived | Lung/human | +
Cell culture | Type of cells | Organ origin | ACE2 expressed | ACE2 detection assay | ref
Primary culture | microvascular endothelial | Lung/human | Not measured but TER affected after S1 subunit-treatment (less by flS) | n/a | 10.1152/ajplung.00223.2021
Primary culture | Endothelial hPMECs hBMECs hCMECs hGMECs HUVECs | Multiple pulmonary Brain Cardiac Glomerular Umbilical | - (only HUVEC show a staining at 80K not at control 130K of Vero-E6 and CAlU3) | [protein-Wstern and mRNA-qRT-PCR] | 10.1128/mBio.03185-20
Primary culture | HUVECs | Note: HUVECS were compared with several placental cell lines (JAR –epithelial carcinoma, BeWo - Oligodendroglioma and HTR-8/SVneo – vili SV40 transfomed ) | HUVEC had highest mRNA but low whole cell and surface expression of ACE2 compared to the other cells, particularly the epithelial JAR | Nice comparison of mRNA (rqRT-PCR), whole cell protein (Western) and surface protein (FACS-SCAN) in several cell tipes in the same experiment. | 10.4081/monaldi.2022.2213
Organoids | Type of cells | Organ origin | ACE2 expressed | ACE2 detection assay | ref
| endothelial (CD31+), also characterised as UAE1+, or CD144+ in some experiments pericytes (CD140b+NG2+) fibroblast (CD140b+NG2- ) | Induced pluripotent stem cells | pirocutes >> ECs | Immunocytostaining and microscopic fluoresecence analysis of organoid sections. collocalisation with cell specific markers analysis. | 10.1093/cvr/cvac097
Additional uncertainty in this KER evidence analysis is that most of the studies that use various cultured endothelial cell models, do not specifically measure/identfy ACE2 dysregulation aspects in the same time and binding of S-protein to ACE2 is often assumed. In fact, infection of endothelial cells by SARS-CoV2 is still debated. [10.1021/acscentsci.0c01537] show that ACE2 is expressed at very low level in HUVEC-TERT, immortalised umbilical endothelial cell culture. In contrast two C-type lectin receptors, CD209L (also known as L-SIGN) and CD209 (also known as DC-SIGN), are highly expressed. CD209L and CD209 bind spike RBD domain and mediate SARS-CoV-2 entry into HUVEC-TERT (demonstrated by interference with CD209L). Thus, while endothelial cells may be permissive to SARS-CoV-2 entry/replication, the involvement of ACE2 in these undifferentiated cells in monolayer culture, is uncertain. The same study demonstrates that, when expressed, ACE2 mediates pseudovirus entry more efficiently and in vitro binds S-protein RBD with higher affinity than CD209L and CD209 [10.1021/acscentsci.0c01537].
Sumilarly, [10.3390/ijms231810436 ] that demonstrates effect of spike treatment on a number of markers of endothelial dysfunction in HLMEC alone, or in co-culture with neutrophils also does not characterise the test system for ACE2 status or time concordance with any potential ACE2 dysregulation in either of the cell types in the co-culture. Such characterisation would be helpful in understanding the primary target of the viral or abortive spike-containing particles, as well as the intercellular paracrine interactions driving adversity at tissue level.
Therefore, although in some studies the dependence of aspects of (micro)vacular dysfunction on ACE2 is demonstrated [10.1128/mBio.03185-20], the type of ACE2 dysregulation/effect (upregulation/downregulation) that could be related to the observed aspect of (micro)vascular dysregulation is not clear.
Other plausible mechanisms:
Viral replication and inflammation-related oxidative stress are also explored as significant factors in coagulation and DIC following SARS-CoV-2 infection/stress and may be more direct drivers of the (micro)vascular dysfunction compared to ACE2 dysregulation. Consistent with this, [10.1128/mBio.03185-20] find that primary cultures of scattered endothelial cells derived from microvascular tissue from different organs, express very low levels of ACE2 (if any) and cannot be infected by SARS-CoV2. However, when transduced to overexpress hACE2 they could be infected and the interaction with the replicating virus led to stimulation of mRNA synthesis for coagulation and pro-inflammatory mediators: tissue factor (TF), thrombomodulin (TM), tumour necrosis factor alpha (TNFa), interleukin 6 (IL-6), IL-1b, and E-selectin (qRT-PCR assay following 6h interval time course from 0-24hpi showing significant stimulation for TF and TNFa, as early as 6hpi and for the rest of the mediators at latter time points). E selectin was also stimulated early with pick at 12hpi. In human heart tissue of COVID-19 infected patients ACE2 immuno-histological staining showed increasing expression towards the small vessels: capillaries >> arterioles/venules. The main coronary arteries were virtually devoid of ACE2 receptor [10.1016/j.ebiom.2020.103182]. In the same study, staining of harts from influenza infected patients showed much lower expression of ACE2 even in capillaries, and in small vessels, practically the same in coronary artery.
ACE2 is known to be upregulated by other inflammation, hypoxia and synthetic dsRNA, poly(I:C) (Ziegler, 2020, Smith, 2020; Salka 2021, Zhuang 2020, indicating that inflammation, low oxygen levels and viral replication ma precede or in parallel potentiate ACE2 mediated MV dysfunction by increasing the ACE2 levels in the MV cells which then maintain viral infection cycle but also govern MV dysfunction via spike-protein binding mechanism in the surviving cells.
ACE2 independent (though spike-mediated) mechanisms leading to microvasuclar disfunction (TEER disruption), have also been suggested [10.1038/s41467-022-34910-5]. In this study human pulmonary microvascular endothelial cells (HPMEC) were used as a representative endothelial cell relevant to COVID-19 pathology that do not endogenously express ACE2 and are not permissive to SARS-CoV-2 infection (as demonstrated by the authors in their study). That allowed them to separate viral replication from S-mediated dysfunction and compare them to transfected ACE2 overexpressing line of HPMEC and also HPMEC in which ace2 gene was disrupted by CRISPR-Cas9. The alternate mechanism appears to involve perturbation of surface levels of key endothelial glycocalyx layer (EGL) components, including sialic acid (SIA), heparan sulfate (HS), hyaluronic acid (HA), and chondroitin sulfate (CS) (immunofluorescence staining) and EGL-degrading enzymes such as hyaluronidase and neuraminidase. Integrins and TGFbeta sugnaling also appar essencial for tis mechanism. Intradermal and intranasal administration of recombinant spike protein also appeared to disrupt endothelial barrier function in vivo in leak models in WT C57BL/6 mice which do not express human ACE2 and are not permissive to infection by most SARS-CoV-2 variants. Binding of spike protein to alternative (co)receptors including integrins and heparin sulfate has been implicated as well [10.3390/v13040645; 10.1016/j.cell.2020.09.033]. It should be noted that in some test systems ACE2 mRNA was up-regulated as a result of spike treatment in vitro (eg. 80% confluent HUVEC cell [10.1016/j.jbc.2022.101695s]) even though the initial spike interaction was likely to an alternative receptors leading to activation of the quiescent endothelium. Resulting ACE2 up-regulation and/or activation of quiescent endothelium could initiate additional and parallel ACE2 dependent perturbations leading to vascular dysfunction [10.1021/acscentsci.0c01537].Contribution of the effects of the activation of the adaptive immune response to spike and other viral components or endogenous host prpteins relevant to (micro)vascular dysfunction is possible but not explored sufficiently by this evidence collection strategy, although it has been indicated [10.3390/pathophysiology29020021; 10.3389/fimmu.2022.906063]
Gaps:
Overall, the studies with more differentiated 2D/3D cultures and recombinant S protein as a stressor, strongly suggest that spike-mediated ACE2 dysregulation could also, in part lead to aspects of (micro)vascular dysfunction. The initial target cells still remain to be elucidated. This may vary in different organs. Notably, a very recent cell atlas of adult human myocardium made by single nuclear transcriptome analysis found that the highest level of ACE2 mRNA in the heart was found in the pericytes a type of perivascular mural cells [10.1093/cvr/cvaa078]. Therefore, more complex and better characterised in vitro, optimally microfluidic dynamic systems, are needed to better understand molecular and cellular aspects of SARS-CoV-2, spike protein-mediated or more general toxicity (including general inflammation) -mediated (micro)vascular dysfunction. One potentially very useful system has already been described. [10.1016/j.cell.2020.04.004] developed human capillary organoids from induced pluripotent stem cells (iPSCs). They resembled human capillaries with a lumen, CD31+ endothelial lining, PDGFR+ pericyte coverage, as well as formation of a basal membrane. Consistent with [10.1021/acscentsci.0c01537} these organoids were permissive to SARS-CoV-2 infection and replication that could be significantly but only partially blocked by soluble human recombinant ACE2 in a dose dependent manner. However, the target cell and the ACE2 status of the different cells in the organoids are not reported and authors discuss the possibility that there might be other co-receptors/auxiliary proteins or even other mechanisms by which viruses can enter cell.
However, in another iPCS derived organoid system with characterised ACE2 expression, authors show that perycites express significantly higher levels of ACE2 also show preferential uptake of viral particles. In addition productive infection of perycites has been found in primary cultures of cardiac perycites in vitro and in hart tissue from COVID-19 patents [10.1016/j.jacbts.2022.09.001].
In addition, the role of microparticles (MPs) and microvesicles (MV) in mediating intercellular communication or its perturbation need to be examined in more detail. [10.1152/ajpheart.00409.2022] show that plasma MV from platelet and white blood cell origin contain high amounts of ACE2 that binds the spike protein of SARS-CoV-2. MVs also contain other adhesion moolecules (eg. Tissue Factor- CD152 ) mediating EC adhesion and alternative entry pathway by endocytosis for viral or abortive spike-containing particles with affinity for ACE2, ultimately leading to activation and dysfunction of the EC and micro(vsculature). It is interesting that [10.1152/ajpheart.00409.2022] found difference in the ACE2 containing MVs between normal and diabetic patients which have increased incidence of severe and fulminant COVID-19.
Extracellular vesicles (EVs) including microvesicles (MVs) and exosomes can also mediate cell–cell signalling in a paracrine and/or even endocrine mechanism via their protein and RNA cargo (10.1093/nar/gky985; 10.1016/j.cell.2016.01.043). Non coding RNAs such as microRNAs (miRNA or miR) have been implicated in various biological processes including angiogenesis and vascular dysfunction (10.1530/VB-19-0009). A number of miRs (eg miR122, miR143, miR155, miR181a and miR1246, miR421) have also been implicated in regulation of ACE2 in different tissues and plasma (10.1016/j.ncrna.2020.09.001; 10.1016/j.yjmcc.2020.08.017; 10.1016/j.omtn.2022.06.006; 10.1042/CS20130420). Therefore interference with the expression of relevant miRs by exogenous stressors, including RNA viruses, LPS or dysregulated endogenous signalling molecules (eg. vasoactive peptides) can potentially lead to ACE2 dysregulation and (micro)vascular dysfunction and need to be examined in greater detail.
Finally, the distribution and role in (micro)vascular dysfunction, of the receptors for the substrates and products of ACE2 need to be investigated in these systems to better elucidate a potential link with up- or down-regulation of ACE2 function locally and/or systemically. Test systems that could monitor activation of the complement system proteins would also be valuable.